Regulation by IL17 and Reg3g of keratinocyte differentiation after skin injury (Mouse)
Organism: Mus musculus
Type: Gene Ontology causal activity model

Steps, upstream to downstream:
1. cytokine activity, enabled by Il17a [direct assay: PMID 22727489]
   occurs in: extracellular region [PMID 22727489]
   part of: response to wounding [PMID 22727489]
   is causally upstream of, positive effect (+) step 2 (Reg3g hormone activity)
2. hormone activity, enabled by Reg3g [direct assay: PMID 22727489]
   input: Extl3 [PMID 22727489]
   occurs in: extracellular region (part of keratinocyte) [PMID 22727489]
   part of: negative regulation of keratinocyte differentiation (part of response to wounding) [PMID 22727489]
   directly positively regulates (+) step 3 (Extl3 protein-hormone receptor activity)
3. protein-hormone receptor activity, enabled by Extl3 [direct assay: PMID 22727489]
   occurs in: plasma membrane (part of keratinocyte) [PMID 19158046]
   part of: positive regulation of phosphatidylinositol 3-kinase/protein kinase B signal transduction (part of negative regulation of keratinocyte differentiation) [PMID 22727489]

Gene products: Extl3, Il17a, Reg3g